Regulator: TLR6 (toll like receptor 6)
Species: Homo sapiens
Database: CollecTRI2
Regulator class: other regulator or complex
Content: signed links from curated resources and from text mining of abstracts (ExTRI2); counts in brackets are statements of an increase or a decrease

Activated targets (4):
- CCL5 (C-C motif chemokine ligand 5): GOA
- CXCL1 (C-X-C motif chemokine ligand 1): GOA
- CXCL2 (C-X-C motif chemokine ligand 2): GOA
- IL1B (interleukin 1 beta): GOA
